Drug: Dalcetrapib (USAN/INN)
KEGG drug D09708

## Properties
- Formula: C23H35NO2S
- Exact mass: 389.2389
- Mol weight: 389.60

## Efficacy
- Anti-atherosclerotic, Cholesteryl ester transfer protein inhibitor

## Targets
- CETP

## Classification
- Target-based classification of drugs > Transporters > Other transporters > Channels and pores (TC:1) > CETP

## Comment
- Preventing cardiovascular events in CHD patients and slowing progression of atherosclerosis

## Cross-references
- CAS: 211513-37-0
- PubChem: 124490448
- LigandBox: D09708
